A KEGG ortholog group

Functional classification
KEGG Orthology (KO) > Brite Hierarchies > Protein families: metabolism > Peptidases and inhibitors
KEGG Orthology (KO) > Brite Hierarchies > Protein families: signaling and cellular processes > G protein-coupled receptors
Peptidases and inhibitors > Mixed peptidases > Family P2
G protein-coupled receptors > Adhesion receptor family > Others

This ortholog is adhesion G protein-coupled receptor A3.
KEGG ortholog K08462
Symbol: ADGRA3, GPR125

Genes in model organisms
Homo sapiens (human): ADGRA3
Mus musculus (house mouse): Adgra3
Drosophila melanogaster (fruit fly): Remo
Rattus norvegicus (rat): Adgra3
Danio rerio (zebrafish): adgra3

References
Pickering C et al. The Adhesion GPCR GPR125 is specifically expressed in the choroid plexus and is upregulated following brain injury. BMC Neurosci 9:97 (2008) doi:10.1186/1471-2202-9-97
